# MSL2 (MSL complex subunit 2)

Organism: Homo sapiens
Source: UbiBrowser, known E3 ligase substrates

E3 family: RING

Substrates (3):
- H2BC21 (H2B clustered histone 21): The RING finger protein MSL2 in the MOF complex is an E3 ubiquitin ligase for H2B K34 and is involved in crosstalk with H3 K4 and K79 methylation.; PMID 21726816
- H2BC4 (H2B clustered histone 4): PMID 16627869
- TP53 (tumor protein p53): Here we describe MSL2, a novel E3 ligase for p53 that promotes ubiquitin-dependent cytoplasmic p53 localization; PMID 19033443
